SOD2: pathway-derived functional interactions
Reactome functional interaction network. Organism: Homo sapiens.

SOD2 is acted on by [catalysis] SIRT3.
SOD2 is acted on by [expression control] STAT3.
SOD2 is functionally linked, without direction, to [same complex] CAT.
SOD2 is functionally linked, without direction, to [same reaction] MAPK3.